Aatf (MGI:MGI:1929608)
GO-CAM causal activity model. Organism: Mus musculus.

Annotated activities:
- Aatf acts causally upstream of cell adhesion (occurs in compacted morula) [mutant phenotype: PMID 11071758]
- Aatf acts causally upstream of or within negative regulation of apoptotic signaling pathway [genetic interaction: PMID 17488777]
- Aatf acts causally upstream of or within negative regulation of amyloid precursor protein biosynthetic process [direct assay: PMID 14627703]
- Aatf acts causally upstream of or within ribosome biogenesis [mutant phenotype: PMID 11071758]
- Aatf acts causally upstream of or within regulation of mitotic cell cycle [mutant phenotype: PMID 11071758]
- Aatf acts causally upstream of embryonic cleavage (occurs in compacted morula) [mutant phenotype: PMID 11071758]
- Aatf has protein binding; input Pawr [physical interaction: PMID 14627703]
- Aatf has protein binding; input Maged1 [physical interaction: PMID 17488777]
Other statements:
- Aatf (located in cytoplasm) [direct assay: PMID 14627703]
- Aatf (located in nucleolus) [direct assay: PMID 11071758]
- Aatf (located in nucleus) [direct assay: PMID 14627703]